Urdamycinone B <=> 104-2
KEGG reaction R06661

[Equation]
Urdamycinone B <=> 104-2

[Compounds]
Urdamycinone B (C12404, C25H24O8)
104-2 (C12407, C25H24O9)

[Substrate-product pairs]
Urdamycinone B / 104-2 (RC00046)

[Pathways]
Biosynthesis of type II polyketide products (map01057)
Biosynthesis of secondary metabolites (map01110)
